Caption: Glucose accelerates aging through various signaling pathways. (A) A high-glucose diet shortens lifespan in various organisms. In yeast, glucose decreases lifespan through the glucose receptor and Ras, components of a growth-promoting signaling pathway. In Caenorhabditis elegans, glucose downregulates pro-longevity proteins, such as AMP-activated protein kinase (AMPK), FOXO, and glyoxalase, resulting in short lifespan. Sirtuin 3 (SIRT3), an NAD-dependent protein deacetylase, mediates the effects of glucose on senescence in cultured mammalian cells. (B) Low-carbohydrate diets may improve human health by reducing several factors, including serum leptin, blood glucose, and triglycerides, which are associated with aging or metabolic defects. In addition, reduced carbohydrate intake decreases body weight and reduces the risk factors associated with heart disease.
Paper: Effects of nutritional components on aging. Dongyeop Lee, et al. Aging Cell. 2015 Feb;14(1):8-16. PMC4326908, F1
Pathway figure: Glucose accelerates aging through various signaling pathways
